# The Extended-Synaptotagmin (E-Syt) Family (TC 9.A.57)

Transporter Classification Database family. Class 9: Incompletely Characterized Transport Systems; subclass 9.A: Recognized transporters of unknown biochemical mechanism. Superfamily: Synaptotagmin Domain-containing (SynapD) Superfamily. 15 transport systems.

9.A.57.1.1  Extended synaptotagmin T1, EsyT1, of 1104 aas and 2 TMSs. The protein has two C2 domains, C2A and C2B, which interact with numberous proteins individually or together. These include those involved in synaptic transmission, metabolic regulation and transport (Guo et al. 2017). It binds glycerophospholipids in a barrel-like domain and may play a role in cellular lipid transport. It also binds calcium (via the C2 domains) and translocates to sites of contact between the endoplasmic reticulum (ER) and the cell membrane in response to increased cytosolic calcium levels (Chang et al. 2013). It helps tether the ER to the cell membrane and promotes the formation of appositions between the ER and the cell membrane. See family description for more details and references. ESYT1 tethers the ER to mitochondria via mitochondria-ER contact sites (MERCs), and is required for mitochondrial lipid and calcium homeostasis (Janer et al. 2024). Thus, ESYT1 plays a role in mitochondrial and cellular homeostasis through its role in the regulation of MERCs.
  Example: EsyT1 of Homo sapiens
  Substrates: lipid
  Protein: ESYT1 (Q9BSJ8) - Extended synaptotagmin-1 - Homo sapiens (Human) - 2 TMS - Endoplasmic reticulum membrane / Multi-pass membrane protein

9.A.57.1.2  Extended synaptotagmin T2, EsyT2, of 921 aas and 2 TMSs. See family description for details and references.
  Example: EsyT2 of Homo sapiens
  Substrates: lipid
  Protein: ESYT2 (A0FGR8) - Extended synaptotagmin-2 - Homo sapiens (Human) - 2 TMS - Cell membrane / Peripheral membrane protein
  Structures: 2DMG, 4NPJ, 4NPK, 4P42

9.A.57.1.3  Extended synaptotagmin T3, EsyT3, of 886 aas and 2 TMSs. See family description for details and references. Contains three C2 Ca2+-binding domains of unknown function but found in many signal transduction proteins. Extended synaptotagmins are Ca2+-dependent lipid transfer proteins found at membrane contact sites. (Yu et al. 2016).
  Example: EsyT3 of Homo sapiens
  Substrates: calcium(2+)
  Protein: ESYT3 (A0FGR9) - Extended synaptotagmin-3 - Homo sapiens (Human) - 2 TMS - Cell membrane / Peripheral membrane protein

9.A.57.1.4  Extended synaptotagmin-like protein T2, EsyL2, of 934 aas and 2 TMSs. See family description for details and references.
  Example: EsyL2 of Homo sapiens
  Substrates: lipid
  Protein: SYTL2 (Q9HCH5) - Synaptotagmin-like protein 2 - Homo sapiens (Human) - 1 TMS - Cell membrane
  Structures: 3BC1

9.A.57.1.5  The FT-INTERACTING PROTEIN 1 (FTIP1) is a member of the family of multiple C2 domain and transmembrane region proteins (MCTPs). In rice, it is required for the export of RICE FLOWERING LOCUS T 1 (RFT1) (Song et al. 2017). It is 68% identical to FTIP3 which is involved in trafficking that regulates shoot meristem development (Liu et al. 2018). FTIP3/4 prevent intracellular trafficking of a key regulator, SHOOTMERISTEMLESS (STM), to the plasma membrane in cells in the peripheral shoot meristem region (Liu et al. 2018).
  Example: FTIP1 of Arabidopsis thaliana (Mouse-ear cress)
  Substrates: protein
  Protein: FTIP1 (Q9FL59) - FT-interacting protein 1 - Arabidopsis thaliana (Mouse-ear cress) - 2 TMS - Endoplasmic reticulum membrane / Multi-pass membrane protein

9.A.57.1.6  The Multiple C2 and transmembrane domain-containing protein 2, MCTP2, of 878 aas. It probably functions in peroxisome biogenesis (see TC# 3.A.20) and lipid droplet formation in higher eukaryotes. It is probably analogous to the Pex30 protein in yeast (Joshi et al. 2018).
  Example: MCTP2 of Homo sapiens
  Protein: MCTP2 (Q6DN12) - Multiple C2 and transmembrane domain-containing protein 2 - Homo sapiens (Human) - 3 TMS - Membrane / Multi-pass membrane protein
  Structures: 2EP6

9.A.57.1.7  Quirky, Qky, of 1081aas and two C-terminal TMSs. Interacts with Syntaxin-121 (TC# 8.A.91.1.7) which regulates K+ channels such as KAT3 (TC# 1.A.1.4.9; Honsbein et al. 2009). May also be involved in Ca2+-dependent signaling and membrane trafficking.
  Example: Quirky of Arabidopsis thaliana (Mouse-ear cress)
  Protein: QKY (B8XCH5) - Protein QUIRKY - Arabidopsis thaliana (Mouse-ear cress) - 2 TMS - Membrane / Multi-pass membrane protein

9.A.57.1.8  Synaptotagmin-like protein 4, SYTL4, of 671 aas. It modulates exocytosis of dense-core granules and secretion of hormones in the pancreas and the pituitary. It also interacts with vesicles containing negatively charged phospholipids in a Ca2+-independent manner (Izumi et al. 2007). Mutations give rise to high functioning autism (Rafi et al. 2019).
  Example: SYLT4 of Homo sapiens
  Protein: SYTL4 (Q96C24) - Synaptotagmin-like protein 4 - Homo sapiens (Human) - Membrane / Peripheral membrane protein
  Structures: 2CSZ, 3FDW, 5X6T

9.A.57.1.9  Putative synaptotagmin homolog of 1258 aas and from 1 to 6 TMSs. This protein is annotated as a metal ion transporter, metal ion (Mn2+/Fe2+) transporter (Nramp) family protein, but it does not appear to be related to this family.
  Example: Synaptotagmin homolog of Aspergillus niger
  Protein: TPR03863.1 - metal ion transporter, metal ion (Mn2+/Fe2+) transporter (Nramp) family protein - Aspergillus niger - 1 TMS

9.A.57.1.10  Yeast tricalbin 1 of 1186 aas and 1 or 2 N-terminal TMSs and possibly one more at the C-erminus of the protein. It binds 3 Ca2+ ions per subunit, which are bound to the C2 domains. There are three types of tricalbins (1, 2 and 3) in S. cerevisiae (see TC#s 9.A.57.1.10, 11, and 12).
  Example: Tricalbin 1 of Saccharomyces cerevisiae
  Protein: TCB1 (Q12466) - Tricalbin-1 - Saccharomyces cerevisiae (strain ATCC 204508 / S288c) (Baker's yeast) - 1 TMS - Cell membrane / Multi-pass membrane protein

9.A.57.1.11  Tricalbin 2 of 1178 aas and 1, 2 or 3 TMSs, one or two at the N-erminus and possibly one more at the C-terminus.
  Example: Tricalbin 2 of Saccharomycel cerevisiae
  Protein: TCB2 (P48231) - Tricalbin-2 - Saccharomyces cerevisiae (strain ATCC 204508 / S288c) (Baker's yeast) - 1 TMS - Cell membrane / Multi-pass membrane protein

9.A.57.1.12  Smith et al. 2024 showed that ER-plasma membrane contact sites deliver ER lipids and proteins for rapid cell surface expansion. Tricalbin 3 of 1545 aas and possibly 1 or 2 TMSs, near the N-terminus of the protein may be involved. ER-plasma membrane contact sites deliver ER lipids and proteins for rapid cell surface expansion (Smith et al. 2024). As a consequence of hypoosmotic shock, yeast cells swell rapidly and increase their surface area by ∼20% in 20 s. Approximately, 35% of this surface increase is mediated by the ER-plasma membrane contact sites, specifically the tricalbins, which are required for the delivery of both lipids and the GPI-anchored protein Crh2 from the cortical ER to the plasma membrane. Therefore, Smith et al. 2024 proposed a new function for the tricalbins: mediating the fusion of the ER to the plasma membrane at contact sites. This proposed fusion is triggered by calcium influx via the stretch-gated channel Cch1 (TC# 1.A.1.11.10) and is supported by the anoctamin Ist2 (TC# 1.A.17.1.19).
  Example: Tricalbin 3 of 1545 aas and 2 possible TMSs, N- and C-terminally from Saccharomyces cerevisiae.
  Substrates: lipid
  Protein: TCB3 (Q03640) - Tricalbin-3 - Saccharomyces cerevisiae (strain ATCC 204508 / S288c) (Baker's yeast) - 1 TMS - Cell membrane / Multi-pass membrane protein

9.A.57.2.1  
  Substrates: sterol
  Protein: q9zvt9

9.A.57.2.2  
  Substrates: sterol
  Protein: At5g50170 (Q9FGS8) - C2 and GRAM domain-containing protein At5g50170 - Arabidopsis thaliana (Mouse-ear cress)

9.A.57.2.3  
  Substrates: sterol